xyloglucan 6-xylosyltransferase
EC 2.4.2.39
Class: Transferases > Glycosyltransferases > Pentosyltransferases
Systematic name: UDP-D-xylose:xyloglucan 6-alpha-D-xylosyltransferase
Also called: uridine diphosphoxylose-xyloglucan 6alpha-xylosyltransferase; xyloglucan 6-alpha-D-xylosyltransferase; UDP-D-xylose:xyloglucan 1,6-alpha-D-xylosyltransferase

Reaction:
* Transfers an alpha-D-xylosyl residue from UDP-D-xylose to a glucose residue in xyloglucan, forming an alpha-(1->6)-D-xylosyl-D-glucose linkage

Comment:
* In association with EC 2.4.1.168 (xyloglucan 4-glucosyltransferase), this enzyme brings about the synthesis of xyloglucan; concurrent transfers of glucose and xylose are necessary for this synthesis.

Orthologs:
* xyloglucan 6-xylosyltransferase (XXT, K08238): Arabidopsis XXT4, XXT5, XT1, XT2, XXT3

History:
* EC 2.4.2.39 created 1989 as EC 2.4.1.169, transferred 2003 to EC 2.4.2.39

References:
* Hayashi T and Matsuda K. Biosynthesis of xyloglucan in suspension-cultured soybean cells. Occurrence and some properties of xyloglucan 4-beta-D-glucosyltransferase and 6-alpha-D-xylosyltransferase. J Biol Chem 256:11117-22 (1981) PMID:6457048
* Hayashi T and Matsuda K. Biosynthesis of xyloglucan in suspension-cultured soybean cells - synthesis of xyloglucan from UDP-glucose and UDP-xylose in the cell-free system. Plant Cell Physiol 22:517-523 (1981)
